MNXR168368: reaction in the MetaNetX namespace

Reaction: uridine(341) in tmRNA + S-adenosyl-L-methionine = 5-methyluridine(341) in tmRNA + S-adenosyl-L-homocysteine
Not balanced or not checked.

The same reaction in each source database:
- Rhea 43612: uridine(341) in tmRNA + S-adenosyl-L-methionine = 5-methyluridine(341) in tmRNA + S-adenosyl-L-homocysteine + H(+)
